Pathway: tetrahydrofolate interconversion
Organism: Oleidesulfovibrio alaskensis (strain ATCC BAA-1058 / DSM 17464 / G20) (Desulfovibrio alaskensis)

Class: One-carbon metabolism

Member: Bifunctional protein FolD, gene folD (Dde_0296), UniProt Q316P9, EC 1.5.1.5, 3.5.4.9
  (6R)-5,10-methylene-5,6,7,8-tetrahydrofolate + NADP(+) = (6R)-5,10-methenyltetrahydrofolate + NADPH [RHEA:22812]
  (6R)-5,10-methenyltetrahydrofolate + H2O = (6R)-10-formyltetrahydrofolate + H(+) [RHEA:23700]
  Function: Catalyzes the oxidation of 5,10-methylenetetrahydrofolate to 5,10-methenyltetrahydrofolate and then the hydrolysis of 5,10-methenyltetrahydrofolate to 10-formyltetrahydrofolate.
  Evidence for the pathway: by sequence model
Member: Serine hydroxymethyltransferase, gene glyA (Dde_2432), UniProt Q30YL7, EC 2.1.2.1
  (6R)-5,10-methylene-5,6,7,8-tetrahydrofolate + glycine + H2O = (6S)-5,6,7,8-tetrahydrofolate + L-serine [RHEA:15481]
  Cofactors: pyridoxal 5'-phosphate
  Location: Cytoplasm
  Evidence for the pathway: by sequence model
